5-Methoxytryptophol (Homo sapiens): relations recorded in Recon X
Pathway Commons derived these pairs by rule from the database's reactions. Any PMIDs belong to those reactions, and may not test the pair.

5-Methoxytryptophol is produced from 5-Hydroxytryptophol [PMID 7743212, 11821057]; S-adenosyl-L-methionine [PMID 7743212, 11821057].